Reaction: questin + O2 + NADPH = demethylsulochrin + NADP(+)
Mass and charge balanced.
Compounds:
- questin (MNXM4094; chebi:57676), C16H11O5, charge -1, SMILES COC1=CC([O-])=CC2=C1C(=O)C1=C(O)C=C(C)C=C1C2=O
- O2 (MNXM735438; chebi:15379), O2, charge 0, SMILES O=O
- NADPH (MNXM738702; chebi:57783), C21H26N7O17P3, charge -4, SMILES NC(=O)C1=CN([C@@H]2O[C@H](COP(=O)([O-])OP(=O)([O-])OC[C@H]3O[C@@H](N4C=NC5=C4N=CN=C5N)[C@H](OP(=O)([O-])[O-])[C@@H]3O)[C@@H](O)[C@H]2O)C=CC1
- demethylsulochrin (MNXM4565; chebi:77886), C16H12O7, charge -2, SMILES COC1=C(C(=O)C2=C(O)C=C(C)C=C2[O-])C(C(=O)[O-])=CC(O)=C1
- NADP(+) (MNXM5; chebi:58349), C21H25N7O17P3, charge -3, SMILES NC(=O)C1=CC=C[N+]([C@@H]2O[C@H](COP(=O)([O-])OP(=O)([O-])OC[C@H]3O[C@@H](N4C=NC5=C4N=CN=C5N)[C@H](OP(=O)([O-])[O-])[C@@H]3O)[C@@H](O)[C@H]2O)=C1

The same reaction in each source database:
- KEGG: Questin + Oxygen + NADPH + H+ <=> Demethylsulochrin + NADP+
- MetaCyc: questin + dioxygen + NADPH => demethylsulochrin + NADP+
- Rhea: O2 + questin + NADPH = NADP(+) + demethylsulochrin
- Rhea: O2 + questin + NADPH => NADP(+) + demethylsulochrin
- Rhea: O2 + questin + NADPH <= NADP(+) + demethylsulochrin
- Rhea: O2 + questin + NADPH <=> NADP(+) + demethylsulochrin
- ModelSEED: NADPH + O2 + Questin = NADP + H+ + Demethylsulochrin

Names: questin,NADPH:oxygen oxidoreductase (hydroxylating, anthraquinone-ring-opening); R02417; anthraquinone-ring-opening); questin monooxygenase; questin oxygenase; questin,NADPH:oxygen oxidoreductase (hydroxylating,
EC numbers: 1.14.13.43 (Transferred entry: 1.1.1.443 and 1.13.11.96)
Source identifiers: KEGG R02417, MetaCyc QUESTIN-MONOOXYGENASE-RXN, Rhea 10836, Rhea 10837, Rhea 10838, Rhea 10839, ModelSEED rxn01744
MetaNetX MNXR107492
